Ras1-cAMP/PKA signaling pathway regulates GlcNAc-induced filamentation and white–opaque switching in C
N-Acetylglucosamine (GlcNAc) Sensing, Utilization, and Functions in Candida albicans. Han Du, et al. J Fungi (Basel). 2020 Sep;6(3):129. PMC7558947, F2

The Ras1-cAMP/PKA signaling pathway regulates GlcNAc-induced filamentation and white–opaque switching in C. albicans. GlcNAc may directly activate the small GTPase Ras1. Activated Ras1 stimulates the adenylyl cyclase Cyr1 to produce cAMP, while the cyclic nucleotide phosphodiesterase Pde2 degrades cAMP. In the absence of GlcNAc, the PKA regulatory subunit Bcy1 binds to the catalytic subunits Tpk1 and Tpk2. In the presence of GlcNAc, cAMP binds to Bcy1 and leads to the release and activation of the catalytic subunits that subsequently phosphorylates filamentation-specific or opaque-specific regulators.

Automatic matches of the figure's words to Homo sapiens gene names (unchecked): TPK1
